Ligand: CRLF1
Organism: Homo sapiens
Protein name: Cytokine receptor-like factor 1

Receptors in cell-cell communication lists:
- CNTFR (Ciliary neurotrophic factor receptor subunit alpha): listed by ConnectomeDB2025, Guide to Pharmacology (via LIANA), NicheNet v1, NicheNet v2, OmniPath ligrecextra, connectomeDB2020; secreted ligand; predicted; stimulation; PMID 23355913, 10966616, 26858303
- IL6ST (Interleukin-6 receptor subunit beta): listed by ConnectomeDB2025, Guide to Pharmacology (via LIANA), NicheNet v1, NicheNet v2, OmniPath ligrecextra; predicted; stimulation; PMID 10966616, 11285233, 11294841
- LIFR (Leukemia inhibitory factor receptor): listed by Guide to Pharmacology (via LIANA), NicheNet v1, NicheNet v2, OmniPath ligrecextra; predicted; stimulation
- SORL1 (Sortilin-related receptor): listed by Cellinker (via LIANA), NicheNet v2